Pathway figure: Negative regulation of junctional stability in RPE by the PI3K–ROS circuit
Paper: The PI3K–PTEN tug-of-war, oxidative stress and retinal degeneration. Kyung Hwa Kang, et al. Trends Mol Med. ;15(5):191-198. PMC2993245, F2
Automatic matches of the figure's words to Homo sapiens gene names (unchecked): EGFR, EGF, SRC, CDH1, PTEN

Caption: Model for negative regulation of junctional stability in RPE by the PI3K–ROS circuit. Intact AJs are composed of multiple proteins. E-cadherin–β-catenin complexes localize to the center of AJs and recruit structural proteins and enzymes that provide the functionalities responsible for junctional dynamics. E-cadherin–β-catenin can also interact with the EGFR, which, like Src tyrosine kinase, can phosphorylate β-catenin (), causing it to dissociate from E-cadherin (). EGFR also exerts a junction-destabilizing signal through PI3K (), which not only activates Akt-dependent cell proliferation and survival signaling cascades () but also stimulates ROS production, at least in part through NADPH oxidase (). Elevated levels of ROS might inactivate junctional protein tyrosine phosphatases (PTPases) or PTEN directly, by oxidizing them, or indirectly, by inducing their phosphorylation (). Through this series of events, EGFR has the potential to dissociate local AJ structures (above dashed line). However, cellular antioxidants might act to antagonize the persistent elevation of ROS and stop the spread of junctional dissolution. PTEN also reduces the levels of PtdIns(3,4,5)P3, thus inhibiting the PI3K-activated signaling cascades (below dashed line). This push-and-pull dynamic between PI3K and PTEN results in a localized equilibrium of junctional remodeling in cells of the RPE. However, this balance could start to unravel as ROS accumulate as a result of mitochondrial metabolic dysfunctions or an overload of oxidized photoreceptor components. Upon ROS-induced inactivation of PTEN and the consequent accumulation of PtdIns(3,4,5)P3, the PI3K signaling pathways could enter a positive-feedback loop, causing continuous generation of ROS. Once the balance is disrupted, the junction-destabilizing signaling pathway might be amplified and all junctions at the lateral zone of cell–cell adhesions might become involved in the dissociation process, leading to disruption of the RPE-supported BRB. Abbreviations: MAGI, membrane-associated guanylate kinase, WW- and PDZ-domain-containing; oxPUFA, oxidized polyunsaturated fatty acid.
